1-octadecanoyl-2-(5Z,8Z,11Z,14Z-eicosatetraenoyl)-sn-glycero-3-phosphocholine (cpd40519) in ModelSEED biochemistry

formula C46H84NO8P, charge 0; SMILES CCCCC/C=C\C/C=C\C/C=C\C/C=C\CCCC(=O)O[C@H](COC(=O)CCCCCCCCCCCCCCCCC)COP(=O)([O-])OCC[N+](C)(C)C; InChIKey PSVRFUPOQYJOOZ-QNPWAGBNSA-N

Synonyms: (2R)-2-[(5Z,8Z,11Z,14Z)-icosa-5,8,11,14-tetraenoyloxy]-3-(octadecanoyloxy)propyl 2-(trimethylazaniumyl)ethyl phosphate; (2R)-2-[(5Z,8Z,11Z,14Z)-icosa-5,8,11,14-tetraenoyloxy]-3-(stearoyloxy)propyl 2-(trimethylazaniumyl)ethyl phosphate; 1-C18:0-2-C20:4(omega-6)-phosphatidylcholine; 1-octadecanoyl-2-(5Z,8Z,11Z,14Z)-icosatetraenoyl-sn-glycero-3-phosphocholine; 1-stearoyl-2-arachidonoyl-GPC; 1-stearoyl-2-arachidonoyl-GPC (18:0/20:4); 1-stearoyl-2-arachidonoylphosphatidylcholine; GPC(18:0/20:4)

ChEBI 74965

Formed in:
- Arachidonyl-CoA + 1-18:0-lysoPC <=> CoA + 1-octadecanoyl-2-(5Z,8Z,11Z,14Z-eicosatetraenoyl)-sn-glycero-3-phosphocholine (rxn50660)
- CDPcholine + 1-octadecanoyl-2-(5Z,8Z,11Z,14Z-eicosatetraenoyl)-sn-glycerol <=> CMP + H+ + 1-octadecanoyl-2-(5Z,8Z,11Z,14Z-eicosatetraenoyl)-sn-glycero-3-phosphocholine (rxn53688)
Consumed in:
- H2O + 1-octadecanoyl-2-(5Z,8Z,11Z,14Z-eicosatetraenoyl)-sn-glycero-3-phosphocholine => H+ + Arachidonate + 1-18:0-lysoPC (rxn51193)
- Glycerol + 1-octadecanoyl-2-(5Z,8Z,11Z,14Z-eicosatetraenoyl)-sn-glycero-3-phosphocholine <=> 1-Arachidonoylglycerol + 1-18:0-lysoPC (rxn51317)
- N-(acetyl)-sphing-4-enine + 1-octadecanoyl-2-(5Z,8Z,11Z,14Z-eicosatetraenoyl)-sn-glycero-3-phosphocholine <=> 1-18:0-lysoPC + 1-(5Z,8Z,11Z,14Z)-eicosatetraenoyl-N-(acetyl)-sphing-4-enine (rxn54223)
- N-(acetyl)-sphing-4-enine + 1-octadecanoyl-2-(5Z,8Z,11Z,14Z-eicosatetraenoyl)-sn-glycero-3-phosphocholine <=> 1-octadecanoyl-N-(acetyl)-sphing-4-enine + 2-(5Z,8Z,11Z,14Z)-eicosatetraenoyl-sn-glycero-3-phosphocholine (rxn54224)
- O2 + 1-octadecanoyl-2-(5Z,8Z,11Z,14Z-eicosatetraenoyl)-sn-glycero-3-phosphocholine => 1-octadecanoyl-2-(15-hydroperoxy-5Z,8Z,11Z,13E-eicosatetraenoyl)-sn-glycero-3-phosphocholine (rxn55426)